Pathway figure: Decidual RANKL/RANK interaction promotes the residence and polarization of TGFB1-producing regulatory GD T cells
Paper: Decidual RANKL/RANK interaction promotes the residence and polarization of TGF-β1-producing regulatory γδ T cells. Rui-Qi Chang, et al. Cell Death Dis. 2019 Feb;10(2):113. PMC6368618, Fig. 8
Candidate Homo sapiens genes, from OCR of the figure and alias matching: CD80, CD86, FOXP3

Caption: At the maternal-fetal interface, DSC-derived RANKL enhances the accumulation of dγδ T cells by upregulating cell-adhesion molecule expression on DSCs and γδ T cells, and promotes the polarization of dγδ T cells into Foxp3+regulatory cells possibly by activating NF-κB pathway and inducing TGF-β1 production in early pregnancy. Also, TGF-β1 may directly inhibit the cytotoxicity and activity of effector cells, including promotes the conversion of CD16+ NK cells into CD16− NK cells, downregulates the expression level of CD80/CD86 on macrophages, and limits IL-17 production in helper T (Th)17 cells as well as T-bet expression and IFN-γ production in Th1 cells, which further contributes to maternal-fetal immune tolerance for the establishment and militainment of normal pregnancy
